Causal activity model. Organism: Danio rerio.

1. alpha-aminoadipate acetyltransferase activity, enabled by aldh7a1 [PMID 29053735]

Gene products: aldh7a1

Model: ZDB-PUB-171021-2 alpha-aminoadipic semialdehyde dehydrogenase